Reaction: 1,2-Diacyl-sn-glycerol(16:1(9Z)/14:0) (MNXM1091519) + Phosphatidylethanolamine(14:0/18:2(9Z,12Z)) (MNXM1093839) = Triacylglycerol (16:1(9Z)/14:0/18:2(9Z,12Z)) (MNXM1094188) + 1-tetradecanoyl-sn-glycero-3-phosphoethanolamine (MNXM1369092)
Not balanced or not checked.
Compounds:
- 1,2-Diacyl-sn-glycerol(16:1(9Z)/14:0) (MNXM1091519; biggM:12dgr1619Z140)
- Phosphatidylethanolamine(14:0/18:2(9Z,12Z)) (MNXM1093839; biggM:pe140182n6)
- Triacylglycerol (16:1(9Z)/14:0/18:2(9Z,12Z)) (MNXM1094188; biggM:tag1619Z140182n6)
- 1-tetradecanoyl-sn-glycero-3-phosphoethanolamine (MNXM1369092; chebi:84299), C19H40NO7P, charge 0, SMILES CCCCCCCCCCCCCC(=O)OC[C@@H](O)COP(=O)([O-])OCC[NH3+]

The same reaction in each source database:
- BiGG: 1-Acyl-sn-glycero-3-phosphoethanolamine (n-C14:0) + Triacylglycerol (16:1(9Z)/14:0/18:2(9Z,12Z)) = 1,2-Diacyl-sn-glycerol(16:1(9Z)/14:0) + Phosphatidylethanolamine(14:0/18:2(9Z,12Z))

Names: Phospholipid: diacylglycerol acyltransferase (16:1(9Z)/14:0/18:2(9Z,12Z))

Source identifiers: BiGG PLDAGAT_HDE_MYRS_LNA_PE_9_c
MetaNetX MNXR161451
